PFKM: pathway-derived functional interactions
Reactome functional interaction network. Organism: Homo sapiens.

PFKM is acted on by [expression control] PAX5.
PFKM is functionally linked, without direction, to [same complex] PFKL.
PFKM is functionally linked, without direction, to [same reaction] MAPK3.